Organism: Streptococcus pyogenes serotype M6 (strain ATCC BAA-946 / MGAS10394)

Sub-pathway: D-glyceraldehyde 3-phosphate and acetaldehyde from 2-deoxy-alpha-D-ribose 1-phosphate
Step 1 of 2: Phosphopentomutase, gene deoB (M6_Spy0713), UniProt Q5XCL5, EC 5.4.2.7
  2-deoxy-alpha-D-ribose 1-phosphate = 2-deoxy-D-ribose 5-phosphate [RHEA:27658]
  alpha-D-ribose 1-phosphate = D-ribose 5-phosphate [RHEA:18793]
  Cofactors: Mn(2+)
  Location: Cytoplasm
  Function: Isomerase that catalyzes the conversion of deoxy-ribose 1-phosphate (dRib-1-P) and ribose 1-phosphate (Rib-1-P) to deoxy-ribose 5-phosphate (dRib-5-P) and ribose 5-phosphate (Rib-5-P), respectively.
  Evidence for the pathway: by sequence model
Step 2 of 2: Deoxyribose-phosphate aldolase, gene deoC (M6_Spy1597), UniProt Q5XA31, EC 4.1.2.4
  2-deoxy-D-ribose 5-phosphate = D-glyceraldehyde 3-phosphate + acetaldehyde [RHEA:12821]
  Location: Cytoplasm
  Function: Catalyzes a reversible aldol reaction between acetaldehyde and D-glyceraldehyde 3-phosphate to generate 2-deoxy-D-ribose 5-phosphate.
  Evidence for the pathway: by sequence model

Pathway: 2-deoxy-D-ribose 1-phosphate degradation (carbohydrate degradation) in Streptococcus pyogenes serotype M6 (strain ATCC BAA-946 / MGAS10394).
